C1a-C2a:*-*:C2c-C2c; C1b-C1x:C2c+*-*+C1z:C1b-C1x; C1b-C1x:O2b+*-*+C1y:C2b-C1z; C2b-C1y:*-C1x:C1b+C2c-C1x+C2c; C2b-C1z:*+*-C1x+C2y:C1b+C2c-C1x+C1y; C2c-C1y:*-*:C1a+C1b+C2b-C1a+C1x+C1z; C2c-C2y:C1b+*-*+C1z:C1a+C2b-C1a+C2x
KEGG reaction class RC01547 (atom-type changes at the reaction centre, the different atoms and the matched atoms)

## Substrate-product pairs
  trans,trans-Farnesyl diphosphate / Vetispiradiene

## Reactions
  trans,trans-Farnesyl diphosphate <=> Vetispiradiene + Diphosphate (R06523)

## Pathways
  Sesquiterpenoid and triterpenoid biosynthesis (rn00909)
  Biosynthesis of secondary metabolites (rn01110)

## Orthologs
  vetispiradiene synthase [EC:4.2.3.21] (K14182)
